Organism: Legionella pneumophila subsp. pneumophila (strain Philadelphia 1 / ATCC 33152 / DSM 7513)

Sub-pathway: L-glutamate 5-semialdehyde from L-glutamate
Step 2 of 2: Gamma-glutamyl phosphate reductase, gene proA (lpg1609), UniProt Q5ZV33, EC 1.2.1.41
  L-glutamate 5-semialdehyde + phosphate + NADP(+) = L-glutamyl 5-phosphate + NADPH + H(+) [RHEA:19541]
  Location: Cytoplasm
  Evidence for the pathway: by sequence model

Pathway: L-proline biosynthesis (amino-acid biosynthesis) in Legionella pneumophila subsp. pneumophila (strain Philadelphia 1 / ATCC 33152 / DSM 7513).
